A pathway in Mus musculus.

Steps of the pathway (the order is not curated; it follows the arrows of the diagram):
1. (Igfbp5, Igfbp1, Igfbp3, Igfbp4, Igfbp2, Igfbp7, Igfbp6) -| IGF1
2. IGF1 -> IGF1rec
3. IGF1rec -> IRS1
4. IRS1 -> PI3K
5. PI3K -> PDK1
6. PDK1 -> AKT1
7. AKT1 -> MTOR:mTORC2 complex (dashed line)
8. AKT1 -| FoxO (Foxo1)
9. MTOR:mTORC2 complex -| SMAD3:SMAD2 complex
10. MTOR:mTORC2 complex -> S6K (Rps6kb1)
11. SMAD3:SMAD2 complex -| AKT1
12. FoxO (Foxo1) -| MTOR:mTORC2 complex (dashed line)
13. FoxO (Foxo1) -> MURF1 (Trim63) (inhibited by PGC1 (Ppargc1a))
14. TNFa -> TNFrec (Tnfrsf1a)
15. TNFrec (Tnfrsf1a) -> JNK (Jkamp)
16. JNK (Jkamp) -| IRS1
17. Integrin B1 (Itgb1) -> ILK
18. ILK -> IGF1rec
19. PTEN -| PI3K
20. Myostatin (Mstn) -> ActRIIB (Acvr2b)
21. ActRIIB (Acvr2b) -> SMAD3:SMAD2 complex
22. PLD1 -> MTOR:mTORC2 complex
23. AMPK (Prkab1) -> FoxO (Foxo1)
24. Amino Acids -> MTOR:mTORC2 complex
25. AMPK (Prkab1) -| MTOR:mTORC2 complex
26. (TWEAK (Tnfsf9), TNFa) -> TNFrec (Tnfrsf1a)
27. TNFrec (Tnfrsf1a) -> NFKB1
28. NFKB1 -> MURF1 (Trim63)

Gene products (31): Smad3, Ppargc1a, Foxo1, Smad2, Prkab1, Mstn, Tnfsf9, Akt1, Itgb1, Tnfrsf1a, Trim63, Irs1, Pld1, Ilk, Pdk1, Mtor, Rps6kb1, Tnf, Pten, Igf1r, Jkamp, Igf1, Igfbp5, Acvr2b, Nfkb1, Igfbp1, Igfbp3, Igfbp4, Igfbp2, Igfbp7, Igfbp6

Pathway name: Factors and pathways affecting insulin-like growth factor (IGF1)-Akt signaling
Organism: Mus musculus. WikiPathways WP3675.
Classified as: growth factor signaling pathway; insulin-like growth factor signaling pathway; signaling pathway; cell of skeletal muscle

The signaling pathway that involves insulin-like growth factor 1 (IGF1), and a variety of other components that affect the pathway, plays an important role in the regulation of skeletal muscle growth. The kinase Akt, or protein kinase B (PKB), is a central component in the pathway and is involved in both muscle synthesis, through mammalian target of rapmycin (mTOR) and glycogen synthase kinase 3B (GSK3B), and muscle degradation, through the transcription factors of the FoxO family. The pathway also involves several feedback loops such as the negative feedback of S6K, phosphorylated by mTORC1, which  inhibits IRS, or the positive feedback of mTORC2, which is necessary to maximize the activation of Akt. A variety of other factors and pathways also influence the IGF1-Akt signaling pathway at various points. This pathway is based on figure 3 from Schiaffino et al.

Diagram labels: Skeletal muscle cell
Notes on components:
- FoxO (Foxo1): family of transcription factors
- IRS1: not sure, because also 2, 3, 4
- MTOR: effect of AKT on MTOR is indirect
- MTOR: Part of two multiprotein complexes, TORC 1 and TORC 2
- Igfbp5: most important of grup of IGF binding proteins that inhibit binding of IGF1 to its receptor
- mTORC2: complex of mTOR when bound to rictor
- mTORC2: rapamycin insensitive
- mTORC2: maximizes activation of AKT1
- Igfbp1: most important of grup of IGF binding proteins that inhibit binding of IGF1 to its receptor
- Igfbp3: most important of grup of IGF binding proteins that inhibit binding of IGF1 to its receptor
- Igfbp4: most important of grup of IGF binding proteins that inhibit binding of IGF1 to its receptor
- Igfbp2: most important of grup of IGF binding proteins that inhibit binding of IGF1 to its receptor
- Igfbp7: most important of grup of IGF binding proteins that inhibit binding of IGF1 to its receptor
- Igfbp6: most important of grup of IGF binding proteins that inhibit binding of IGF1 to its receptor
References:
- Schiaffino S et al. (2011) Regulation of skeletal muscle growth by the IGF1-Akt/PKB pathway: insights from genetic models. Skelet Muscle. PMID 21798082